U 0126 (part 3 of 3)
Rattus norvegicus, Comparative Toxicogenomics Database, MeSH C113580

- U 0126 inhibits the reaction [1-Naphthylisothiocyanate results in decreased expression of NR1H4 mRNA] (PMID 27702592)
- U 0126 inhibits the reaction [1-Naphthylisothiocyanate results in decreased expression of NR1H4 protein] (PMID 27702592)
- U 0126 inhibits the reaction [Ethinyl Estradiol results in decreased expression of NR1H4 mRNA] (PMID 27090119)
- U 0126 inhibits the reaction [Ethinyl Estradiol results in decreased expression of NR1H4 protein] (PMID 27090119)
- U 0126 affects the reaction [[Pilocarpine co-treated with Lithium Chloride] affects the expression of PARP1 protein] (PMID 31396050)
- U 0126 inhibits the reaction [cadmium acetate results in increased cleavage of PARP1 protein] (PMID 24577723, 25043952)
- U 0126 inhibits the reaction [Doxorubicin results in increased cleavage of PARP1 protein] (PMID 18775851)
- U 0126 inhibits the reaction [Particulate Matter results in increased expression of PCNA mRNA] (PMID 32710959)
- U 0126 inhibits the reaction [Particulate Matter results in increased expression of PCNA protein] (PMID 32710959)
- U 0126 inhibits the reaction [Dextroamphetamine results in increased expression of PDYN mRNA] (PMID 16459022)
- U 0126 inhibits the reaction [Dextroamphetamine results in increased expression of PENK mRNA] (PMID 16459022)
- U 0126 inhibits the reaction [Ditiocarb results in increased expression of PLA2G4A mRNA] (PMID 16603213)
- U 0126 inhibits the reaction [Ditiocarb results in increased expression of PLA2G4A protein] (PMID 16603213)
- U 0126 inhibits the reaction [Hydrogen Peroxide results in decreased expression of PLA2G4A mRNA] (PMID 15683734)
- U 0126 inhibits the reaction [Amino Acids, Peptides, and Proteins results in increased activity of PLAT protein] (PMID 24599349)
- U 0126 inhibits the reaction [Amino Acids, Peptides, and Proteins results in increased expression of PLAT mRNA] (PMID 24599349)
- U 0126 inhibits the reaction [Lipopolysaccharides results in increased expression of PLAU protein] (PMID 30980805)
- U 0126 inhibits the reaction [Lead results in increased expression of PTGS2 mRNA] (PMID 25596430)
- U 0126 inhibits the reaction [manganese chloride results in increased expression of PTGS2 protein] (PMID 17084486)
- U 0126 inhibits the reaction [Mercuric Chloride results in increased expression of PTGS2 mRNA] (PMID 23415682)
- U 0126 inhibits the reaction [bisphenol A results in increased expression of RAC1 protein] (PMID 24231043)
- U 0126 inhibits the reaction [Estradiol results in increased expression of RAC1 protein] (PMID 24231043)
- U 0126 affects the reaction [[Pilocarpine co-treated with Lithium Chloride] results in increased phosphorylation of RELA protein] (PMID 31396050)
- U 0126 inhibits the reaction [Acrylamide results in increased expression of RELA protein] (PMID 29426002)
- U 0126 inhibits the reaction [Cyclosporine affects the localization of RELA protein] (PMID 25772258)
- U 0126 inhibits the reaction [TNF protein affects the localization of RELA protein] (PMID 23774252)
- U 0126 inhibits the reaction [bisphenol A results in decreased expression of RHOA protein] (PMID 24231043)
- U 0126 inhibits the reaction [Estradiol results in decreased expression of RHOA protein] (PMID 24231043)
- U 0126 inhibits the reaction [Phenylephrine results in increased activity of RPS6KB1 protein] (PMID 12411397)
- U 0126 inhibits the reaction [Palmitic Acid results in increased expression of RUNX2 mRNA] (PMID 24080574)
- U 0126 inhibits the reaction [Oxaliplatin results in increased expression of SCN8A mRNA] (PMID 37453670)
- U 0126 inhibits the reaction [Oxaliplatin results in increased expression of SCN8A protein] (PMID 37453670)
- U 0126 inhibits the reaction [SCT results in increased susceptibility to Ursodeoxycholic Acid] (PMID 22194894)
- U 0126 inhibits the reaction [SCT results in increased susceptibility to Ursodeoxycholic Acid analog] (PMID 22194894)
- U 0126 inhibits the reaction [Ursodeoxycholic Acid analog results in increased activity of SCT] (PMID 22194894)
- U 0126 inhibits the reaction [Hydrogen Peroxide results in increased phosphorylation of SHC1 protein alternative form] (PMID 19168439)
- U 0126 inhibits the reaction [Norepinephrine results in increased phosphorylation of SHC1 protein alternative form] (PMID 19168439)
- U 0126 inhibits the reaction [Tetradecanoylphorbol Acetate results in increased phosphorylation of SHC1 protein alternative form] (PMID 19168439)
- U 0126 inhibits the reaction [cobaltous chloride results in decreased expression of SLC1A2 protein] (PMID 22895544)
- U 0126 inhibits the reaction [AICA ribonucleotide results in increased localization of SLC2A4 protein] (PMID 11978788)
- U 0126 promotes the reaction [1-Methyl-4-phenyl-1,2,3,6-tetrahydropyridine results in increased expression of SNCA mRNA alternative form] (PMID 19857570)
- U 0126 inhibits the reaction [cadmium acetate results in decreased expression of SQSTM1 protein] (PMID 29870746)
- U 0126 inhibits the reaction [Acetaminophen results in decreased expression of SSTR3 mRNA] (PMID 17088403)
- U 0126 inhibits the reaction [Cadmium Chloride results in increased expression of STAR protein] (PMID 32892022)
- U 0126 inhibits the reaction [nickel sulfate results in decreased expression of STAR mRNA] (PMID 29567110)
- U 0126 inhibits the reaction [nickel sulfate results in decreased expression of STAR protein] (PMID 29567110)
- U 0126 inhibits the reaction [1-Naphthylisothiocyanate results in increased phosphorylation of STK11 protein] (PMID 27702592)
- U 0126 inhibits the reaction [Potassium Chloride results in increased expression of SYN1 mRNA] (PMID 18004999)
- U 0126 inhibits the reaction [Potassium Chloride results in increased expression of SYN1 protein] (PMID 18004999)
- U 0126 inhibits the reaction [GR 73632 promotes the reaction [Capsaicin results in increased secretion of TAC1 protein]] (PMID 18809416)
- U 0126 inhibits the reaction [Streptozocin results in decreased expression of TAC1 protein] (PMID 30583000)
- U 0126 inhibits the reaction [Coal Ash results in increased expression of TGFB1 mRNA] (PMID 17081114)
- [U 0126 co-treated with [Air Pollutants results in increased abundance of Particulate Matter]] results in increased secretion of TNF protein (PMID 39019094)
- U 0126 inhibits the reaction [Acrylamide results in increased expression of TNF mRNA] (PMID 29426002)
- U 0126 inhibits the reaction [ferrous sulfate results in increased secretion of TNF protein] (PMID 17172471)
- U 0126 inhibits the reaction [Iron results in increased secretion of TNF protein] (PMID 17172471)
- U 0126 inhibits the reaction [dibenzo(a,l)pyrene results in increased phosphorylation of TP53 protein] (PMID 16005925)
- U 0126 inhibits the reaction [Doxorubicin results in increased expression of and results in increased localization of TP53 protein modified form] (PMID 18775851)
- U 0126 inhibits the reaction [Doxorubicin results in increased phosphorylation of and results in increased localization of TP53 protein] (PMID 18775851)
- U 0126 inhibits the reaction [GR 73632 results in increased phosphorylation of TRPV1 protein] (PMID 18809416)
- U 0126 inhibits the reaction [Phenylephrine results in increased phosphorylation of TSC2 protein] (PMID 15757502)
- U 0126 inhibits the reaction [Tetradecanoylphorbol Acetate results in increased phosphorylation of TSC2 protein] (PMID 15757502)
- U 0126 inhibits the reaction [cobaltous chloride results in decreased expression of TSP1 mRNA] (PMID 20524210)
- U 0126 inhibits the reaction [Silicon Dioxide results in increased expression of ZC3H12A protein] (PMID 26865670)

Effects on cell and tissue processes:
- U 0126 inhibits the reaction [Atrazine promotes the reaction [CGA protein results in increased androgen biosynthetic process]], in Leydig Cells, Cells, Cultured (PMID 27554787)
- U 0126 inhibits the reaction [CGA protein results in increased androgen biosynthetic process], in Leydig Cells, Cells, Cultured (PMID 27554787)
- U 0126 results in increased apoptotic DNA fragmentation, in Cell Line, Intestines, Epithelial Cells (PMID 17916648)
- U 0126 inhibits the reaction [Atorvastatin results in increased apoptotic process], in Hepatic Stellate Cells (PMID 18339080)
- U 0126 inhibits the reaction [cadmium acetate results in increased apoptotic process], in Cerebral Cortex, Neurons, Cells, Cultured (PMID 25043952)
- U 0126 inhibits the reaction [cadmium acetate results in increased apoptotic process], in PC12 Cells (PMID 24577723)
- U 0126 inhibits the reaction [Cadmium results in increased apoptotic process], in Osteoblasts, Cells, Cultured (PMID 25643798)
- U 0126 inhibits the reaction [Cadmium results in increased apoptotic process], in Liver, Fibroblasts, Cell Line (PMID 23577223)
- U 0126 inhibits the reaction [EGF protein inhibits the reaction [Staurosporine results in increased apoptotic process]], in Leydig Cells (PMID 19406941)
- U 0126 inhibits the reaction [raiser results in increased apoptotic process], in Testis, Sertoli Cells, Cells, Cultured (PMID 29248592)
- U 0126 promotes the reaction [cadmium acetate results in increased apoptotic process], in Kidney, Epithelial Cells, Cell Line (PMID 29870746)
- U 0126 promotes the reaction [Norepinephrine results in increased apoptotic process], in Heart, Endothelial Cells, Cells, Cultured (PMID 17041759)
- U 0126 promotes the reaction [[Pilocarpine co-treated with Lithium Chloride] results in increased apoptotic process], in Dentate Gyrus, Astrocytes (PMID 31396050)
- U 0126 inhibits the reaction [Particulate Matter affects artery smooth muscle contraction], in Arteries (PMID 26496744)
- U 0126 inhibits the reaction [Tobacco Smoke Pollution results in increased artery smooth muscle contraction], in Cerebral Arteries (PMID 27212444)
- U 0126 inhibits the reaction [[Oxaliplatin results in increased sensory perception of cold stimulus] which results in increased behavioral response to pain], in Foot (PMID 37453670)
- bisphenol A affects the reaction [U 0126 inhibits the reaction [Glutamic Acid results in increased calcium ion import]], in Hippocampus, Neurons, Cells, Cultured, Intracellular Space (PMID 30707916)
- U 0126 inhibits the reaction [Glutamic Acid results in increased calcium ion import], in Hippocampus, Neurons, Cells, Cultured, Intracellular Space (PMID 30707916)
- U 0126 inhibits the reaction [Bmk NT1 toxin, Buthus martensii Karsch results in decreased cell growth], in Cerebrum, Neurons, Cells, Cultured (PMID 30940546)
- U 0126 inhibits the reaction [Lipopolysaccharides results in increased cell migration], in Heart, Fibroblasts, Cells, Cultured (PMID 30980805)
- U 0126 inhibits the reaction [[Air Pollutants results in increased abundance of Particulate Matter] which results in increased cell population proliferation], in Bronchi, Myocytes, Smooth Muscle (PMID 39019094)
- U 0126 inhibits the reaction [cadmium acetate results in decreased cell population proliferation], in Cerebral Cortex, Neurons, Cells, Cultured (PMID 25043952)
- U 0126 inhibits the reaction [cadmium acetate results in decreased cell population proliferation], in PC12 Cells (PMID 24577723)
- U 0126 inhibits the reaction [Cadmium Chloride results in decreased cell population proliferation], in PC12 Cells (PMID 24111524)
- U 0126 inhibits the reaction [decamethrin results in decreased cell population proliferation], in PC12 Cells (PMID 26588882)
- U 0126 inhibits the reaction [ferric oxide analog promotes the reaction [Acrolein results in decreased cell population proliferation]], in Myocytes, Cardiac, Cell Line (PMID 24847785)
- U 0126 inhibits the reaction [fisetin inhibits the reaction [cobaltous chloride results in decreased cell population proliferation]], in PC12 Cells (PMID 25428606)
- U 0126 inhibits the reaction [Particulate Matter results in increased cell population proliferation], in Bronchi, Myocytes, Smooth Muscle (PMID 39019094)
- U 0126 inhibits the reaction [VEGFD protein results in increased cell population proliferation], in Myofibroblasts, Cells, Cultured (PMID 26724950)
- U 0126 inhibits the reaction [[alpha-Amino-3-hydroxy-5-methyl-4-isoxazolepropionic Acid co-treated with aniracetam] inhibits the reaction [Glutamic Acid results in decreased cellular metabolic process]], in Cerebellum, Neurons, Cells, Cultured (PMID 15287886)
- U 0126 inhibits the reaction [rhodioloside inhibits the reaction [Hydrogen Peroxide results in decreased cellular metabolic process]], in Embryo, Mammalian, Heart, Muscle Cells, Cell Line, Transformed (PMID 39109685)
- U 0126 inhibits the reaction [VEGFD protein results in increased collagen biosynthetic process], in Myofibroblasts, Cells, Cultured (PMID 26724950)
- U 0126 inhibits the reaction [bisphenol A results in increased dendrite development], in Hippocampus, Neurons (PMID 24231043)
- U 0126 inhibits the reaction [bisphenol A results in increased dendrite development], in Cells, Cultured (PMID 24231043)
- U 0126 inhibits the reaction [Estradiol results in increased dendrite development], in Hippocampus, Neurons (PMID 24231043)
- U 0126 inhibits the reaction [Estradiol results in increased dendrite development], in Cells, Cultured (PMID 24231043)
- U 0126 inhibits the reaction [Oxaliplatin results in increased detection of mechanical stimulus involved in sensory perception of pain], in Foot (PMID 37453670)
- U 0126 inhibits the reaction [Particulate Matter affects endothelin receptor signaling pathway], in Arteries (PMID 26496744)
- U 0126 inhibits the reaction [Indolinone A results in increased ERK1 and ERK2 cascade], in Cerebellum, Neurons, Cells, Cultured (PMID 15838870)
- U 0126 results in decreased ERK1 and ERK2 cascade, in Cerebellum, Neurons, Cells, Cultured (PMID 15838870)
- U 0126 inhibits the reaction [[Acetylcysteine co-treated with Benzoyl Peroxide] results in decreased gap junction channel activity], in Liver, Epithelial Cells, Cell Line (PMID 26023933)
- U 0126 inhibits the reaction [EGF protein results in decreased gap junction channel activity], in Liver, Epithelial Cells, Cell Line (PMID 26023933)
- U 0126 inhibits the reaction [Hexachlorocyclohexane results in decreased gap junction channel activity], in Liver, Epithelial Cells, Cell Line (PMID 26023933)
- U 0126 inhibits the reaction [perfluorooctanoic acid results in decreased gap junction channel activity], in Liver, Epithelial Cells, Cell Line (PMID 26023933)
- U 0126 inhibits the reaction [R 59022 results in decreased gap junction channel activity], in Liver, Epithelial Cells, Cell Line (PMID 26023933)
- U 0126 inhibits the reaction [Tetradecanoylphorbol Acetate results in decreased gap junction channel activity], in Liver, Epithelial Cells, Cell Line (PMID 26023933)
- U 0126 inhibits the reaction [cucurbitacin I results in increased multidimensional cell growth], in Myoblasts, Cardiac, Cell Line (PMID 27836799)
- U 0126 inhibits the reaction [Particulate Matter promotes the reaction [Carbachol results in increased muscle contraction]], in Bronchi (PMID 26916448)
- U 0126 inhibits the reaction [cordycepin results in increased negative regulation of cell population proliferation], in Aorta, Muscle, Smooth, Vascular, Cells, Cultured (PMID 22366198)
- U 0126 inhibits the reaction [Hydrogen Peroxide results in increased negative regulation of cell population proliferation], in Oligodendrocyte Precursor Cells, Cells, Cultured (PMID 15228596)
- U 0126 inhibits the reaction [Aflatoxin B1 affects negative regulation of testosterone secretion], in Leydig Cells, Cells, Cultured (PMID 24373827)
- U 0126 inhibits the reaction [Doxycycline results in increased neuron projection development], in PC12 Cells (PMID 33798505)
- U 0126 inhibits the reaction [NGF protein results in increased neuron projection development], in PC12 Cells (PMID 33798505)
- U 0126 inhibits the reaction [decamethrin results in increased neuron projection extension], in Cerebral Cortex, Neurons, Cells, Cultured (PMID 28943602)
- U 0126 results in decreased neuron projection extension, in Neurons, Cells, Cultured (PMID 31917333)
- U 0126 inhibits the reaction [diphenylarsinic acid results in increased p38MAPK cascade], in Astrocytes (PMID 28087833)
- U 0126 inhibits the reaction [2-chloro-N(6)cyclopentyladenosine inhibits the reaction [[Oxygen deficiency co-treated with Glucose deficiency] results in increased positive regulation of apoptotic process]], in Astrocytes, Cells, Cultured (PMID 17293559)
- U 0126 inhibits the reaction [cobaltous chloride results in increased positive regulation of apoptotic process], in Myocytes, Cardiac, Cell Line (PMID 22134701)
- U 0126 inhibits the reaction [cucurbitacin I results in increased positive regulation of apoptotic process], in Myoblasts, Cardiac, Cell Line (PMID 27836799)
- U 0126 inhibits the reaction [LY 379268 inhibits the reaction [[Oxygen deficiency co-treated with Glucose deficiency] results in increased positive regulation of apoptotic process]], in Astrocytes, Cells, Cultured (PMID 17293559)
- U 0126 promotes the reaction [sodium arsenite results in increased positive regulation of apoptotic process], in Cerebellar Cortex, Neurons, Cells, Cultured (PMID 24357338)
- U 0126 inhibits the reaction [cucurbitacin I results in increased positive regulation of autophagy], in Myoblasts, Cardiac, Cell Line (PMID 27836799)
- U 0126 inhibits the reaction [Hydrogen Peroxide results in increased positive regulation of cell death], in PC12 Cells (PMID 19038359)
- U 0126 inhibits the reaction [Hydrogen Peroxide results in increased positive regulation of cytolysis], in Oligodendroglia, Cells, Cultured (PMID 15228596)
- U 0126 inhibits the reaction [Hydrogen Peroxide results in increased positive regulation of cytolysis], in Oligodendrocyte Precursor Cells, Cells, Cultured (PMID 15228596)
- U 0126 inhibits the reaction [bisphenol A results in increased positive regulation of dendritic spine development], in Hippocampus, Neurons, Cells, Cultured (PMID 29278848)
- U 0126 inhibits the reaction [Dihydrotestosterone results in increased positive regulation of dendritic spine development], in Hippocampus, Neurons, Cells, Cultured (PMID 29278848)
- U 0126 inhibits the reaction [1-Naphthylisothiocyanate results in increased positive regulation of ERK1 and ERK2 cascade], in Hepatocytes, Cells, Cultured (PMID 27702592)
- U 0126 inhibits the reaction [bisphenol A results in increased positive regulation of long-term synaptic potentiation], in Dentate Gyrus (PMID 28255459)
- U 0126 inhibits the reaction [Particulate Matter results in increased positive regulation of lung blood pressure], in Lung, Pulmonary Artery (PMID 32710959)
- U 0126 inhibits the reaction [cobaltous chloride results in decreased positive regulation of mitochondrial membrane potential], in Myocytes, Cardiac, Cell Line (PMID 22134701)
- U 0126 inhibits the reaction [J2326 compound results in increased positive regulation of neuron projection development], in PC12 Cells, Neurites (PMID 25596491)
- U 0126 inhibits the reaction [Atrazine promotes the reaction [FSHB protein results in increased positive regulation of progesterone secretion]], in Granulosa Cells, Cells, Cultured (PMID 25253736)
- U 0126 inhibits the reaction [FSHB protein results in increased positive regulation of progesterone secretion], in Granulosa Cells, Cells, Cultured (PMID 25253736)
- U 0126 inhibits the reaction [1-Naphthylisothiocyanate results in increased positive regulation of protein serine/threonine kinase activity], in Hepatocytes, Cells, Cultured (PMID 27702592)
- U 0126 inhibits the reaction [Particulate Matter results in increased positive regulation of pulmonary blood vessel remodeling], in Lung, Pulmonary Artery (PMID 32710959)
- U 0126 inhibits the reaction [cobaltous chloride results in increased positive regulation of reactive oxygen species biosynthetic process], in Myocytes, Cardiac, Cell Line (PMID 22134701)
- U 0126 inhibits the reaction [bisphenol A results in increased positive regulation of synapse assembly], in Hippocampus, Neurons, Cells, Cultured (PMID 29278848)
- U 0126 inhibits the reaction [Dihydrotestosterone results in increased positive regulation of synapse assembly], in Hippocampus, Neurons, Cells, Cultured (PMID 29278848)
- U 0126 inhibits the reaction [Particulate Matter results in increased positive regulation of vascular associated smooth muscle cell proliferation], in Lung, Muscle, Smooth, Vascular (PMID 32710959)
- [notoginsenoside R1 co-treated with U 0126] inhibits the reaction [[Oxygen deficiency co-treated with Carbon Dioxide] results in increased positive regulation of vasoconstriction], in Pulmonary Artery (PMID 25004876)
- U 0126 inhibits the reaction [Particulate Matter promotes the reaction [[sarafotoxins s6 binds to and results in increased activity of EDNRB protein] which results in increased positive regulation of vasoconstriction]], in Lung, Arterioles (PMID 32710959)
- U 0126 inhibits the reaction [Smoke results in increased positive regulation of vasoconstriction], in Mesenteric Arteries (PMID 36183783)
- U 0126 inhibits the reaction [[Pilocarpine co-treated with Lithium Chloride] results in increased protein poly-ADP-ribosylation], in CA1 Region, Hippocampal, Astrocytes (PMID 31396050)
- U 0126 promotes the reaction [[Pilocarpine co-treated with Lithium Chloride] results in decreased protein poly-ADP-ribosylation], in Dentate Gyrus, Astrocytes (PMID 31396050)
- U 0126 inhibits the reaction [cadmium acetate results in increased release of cytochrome c from mitochondria], in Cerebral Cortex, Neurons, Cells, Cultured (PMID 25043952)
- U 0126 inhibits the reaction [cadmium acetate results in increased release of cytochrome c from mitochondria], in PC12 Cells (PMID 24577723)
- U 0126 inhibits the reaction [[Particulate Matter results in increased susceptibility to Acetylcholine] which results in increased smooth muscle contraction], in Bronchi, Muscle, Smooth (PMID 39019094)
- U 0126 inhibits the reaction [nickel sulfate results in decreased testosterone biosynthetic process], in Leydig Cells, Cells, Cultured (PMID 29567110)
- U 0126 inhibits the reaction [Cyclosporine promotes the reaction [sarafotoxins s6 results in increased vascular associated smooth muscle contraction]], in Mesenteric Arteries (PMID 25772258)
- U 0126 inhibits the reaction [Particulate Matter promotes the reaction [Serotonin results in increased vasoconstriction]], in Mesenteric Arteries (PMID 31199065)
- U 0126 inhibits the reaction [Sorafenib promotes the reaction [sarafotoxins s6 results in increased vasoconstriction]], in Mesenteric Arteries (PMID 33503445)
